NLRP2: pathway-derived functional interactions
Reactome functional interaction network. Organism: Homo sapiens.

NLRP2 is acted on by [expression control] EP300, SPI1.